2-Deoxy-d-Glucose and Its Analogs: From Diagnostic to Therapeutic Agents
2-Deoxy-d-Glucose and Its Analogs: From Diagnostic to Therapeutic Agents. B. Pajak, et al. Int J Mol Sci. 2020 Jan;21(1):234. PMC6982256, F5

The 2-DG-induced autophagy pathway (Unc51 like autophagy activating kinase 1 (ULK1/2)—UNC-51-like kinase ½ (serine/threonine kinase homologous to yeast Atg1); REDD1—regulated in development and DNA damage response 1; GDPH—glycerol-3-phosphate dehydrogenase; Rheb—Ras homolog enriched in brain; LKB1—liver kinase B1). The main consequence of glycolysis inhibition is ATP deficiency, which disrupts ATP/AMP ratio. As a result, AMP-activated protein kinase (AMPK) is activated. Active AMPK directly phosphorylates tuberous sclerosis (TSC1) proteins in mammalian target of rapamycin (mTOR) kinase complex leading to autophagy induction. On the other hand, 2-DG-mediated glucose deprivation stimulates reactive oxygen species (ROS) production in mitochondria, also leading to AMPK activation and autophagy stimulation.

Possible Homo sapiens genes, matched automatically to the figure's text: ULK1, TSC1, RHEB
